fluprostenol
Type: synthetic organic

Targets:
- EP3 receptor [PTGER3] (agonist, full agonist; pKi 6.2; human; EP3-III isoform; PMID 10634944)
- FP receptor [Ptgfr] (agonist, full agonist; pKi 8.4; mouse; PMID 9313928)
- FP receptor [PTGFR] (agonist, full agonist, selective; pKi 8.6; human; PMID 10634944)
- TP receptor [TBXA2R] (agonist, full agonist; pKi 4.3; human; PMID 10634944)